mybpc1 (ZFIN:ZDB-GENE-041114-196)
Organism: Danio rerio
Type: Gene Ontology causal activity model

Annotated activities:
- mybpc1 acts causally upstream of or within skeletal muscle fiber development [mutant phenotype: PMID 23873045]